Framework of exploiting the immunogenicity of p53 mutants for the adoptive cell transfer
Current Developments of Targeting the p53 Signaling Pathway for Cancer Treatment. Jing Huang. Pharmacol Ther. ;220:107720-107720. PMC7969395, F3

Tumor cells carrying mutant p53 or apoptotic bodies can be engulfed by antigen presenting cells (APCs). The MHC II of APCs presents mutant p53-derived neoantigens to CD4+ T cells, which help B cells produce antibodies against the neoantigens. Most tumor cells express MHC I, which self-presents mutant p53-derived neoantigens. CD8+ T cells are activated through the interaction between MHC I and T cell receptors (TCRs). Activated CD8+ T cells (cytotoxic T cells) can attack tumor cells. The tumor infiltrated lymphocytes (TILs), containing mostly CD8+ T cells and natural killer (NK) cells, can be isolated from tumors, propagated to a large number ex vivo, and given back to the patients to attack the tumors. TCRs specific to mutant p53-neoantigens can be cloned and packaged into viral particles to generate either TCR-T cells or CAR-T cells, which are infused back into the same patients.
